# NAD-dependent protein deacetylase sirtuin-7 (gene SIRT7, UniProt Q9NRC8, HMDBP08884, locus 17q25); also called SIR2-like protein 7, Regulatory protein SIR2 homolog 7

Organism: Homo sapiens
EC: 2.3.1.286, 2.3.1.-
Location: Nucleus; Cytoplasm; nucleolus
General function: Involved in zinc ion binding
Specific function: NAD-dependent protein deacetylase that specifically mediates deacetylation of histone H3 at 'Lys-18' (H3K18Ac). In contrast to other histone deacetylases, displays selectivity for a single histone mark, H3K18Ac, directly linked to control of gene expression. H3K18Ac is mainly present around the transcription start site of genes and has been linked to activation of nuclear hormone receptors. SIRT7 thereby acts as a transcription repressor. Moreover, H3K18 hypoacetylation has been reported as a marker of malignancy in various cancers and seems to maintain the transformed phenotype of cancer cells. These data suggest that SIRT7 may play a key role in oncogenic transformation by suppresses expression of tumor suppressor genes by locus-specific deacetylation of H3K18Ac at promoter regions. Also required to restore the transcription of ribosomal RNA (rRNA) at the exit from mitosis: promotes the association of RNA polymerase I with the rDNA promoter region and coding region. Stimulates transcription activity of the RNA polymerase I complex. May also deacetylate p53/TP53 and promotes cell survival, however such data need additional confirmation.
Domains: SIR2 (PF02146)

## Reactions
NAD+an acetylprotein = Niacinamide + O-acetyl-ADP-ribose + a protein (experimental data)

## Associated metabolites
NAD; Niacinamide; O-acetyl-ADP-ribose

## Gene Ontology
Biological process: negative regulation of transcription from RNA polymerase II promoter; rRNA transcription; positive regulation of transcription on exit from mitosis; histone H3 deacetylation
Cellular component: cytoplasm; nucleolus organizer region
Function: catalytic activity; hydrolase activity; nucleotide binding; ion binding; hydrolase activity, acting on carbon-nitrogen (but not peptide) bonds; hydrolase activity, acting on carbon-nitrogen (but not peptide) bonds, in linear amides; nad binding; binding; transition metal ion binding; zinc ion binding; nad or nadh binding; metal ion binding; cation binding
Molecular function: chromatin binding; NAD+ binding; NAD-dependent histone deacetylase activity (H3-K18 specific); metal ion binding
Process: metabolic process; cellular process; biological regulation; regulation of biological process; regulation of metabolic process; regulation of macromolecule metabolic process; regulation of gene expression; regulation of transcription; macromolecule metabolic process; macromolecule modification; protein modification process; post-translational protein modification; protein amino acid deacetylation; gene silencing; chromatin silencing

## References
PMID 14702039, PMID 15489334, PMID 17974005, PMID 10873683, PMID 16079181, PMID 11953824, PMID 12454780, PMID 12454781, PMID 16618798, PMID 19174463